p-Aminophenol (cpd01584) in ModelSEED biochemistry

formula C6H7NO, charge 0, mass 109.0; SMILES Nc1ccc(O)cc1; InChIKey PLIKAWJENQZMHA-UHFFFAOYSA-N

Synonyms: 4-AMINOPHENOL; 4-Aminobenzenol; 4-Aminophenol; 4-Hydroxyaniline; 4-aminobenzenol; 4-aminophenol; 4-hydroxyaniline; p-aminobenzenol

KEGG C02372; MetaCyc CPD-259; ChEBI 17602

Formed in:
- NADH + O2 + 2 H+ + ABEE => H2O + NAD + CO2 + p-Aminophenol (rxn01863, EC 1.14.13.27)
- NADPH + O2 + 2 H+ + ABEE => H2O + NADP + CO2 + p-Aminophenol (rxn01864, EC 1.14.13.27)
- H2O + Aminoparathion => H+ + p-Aminophenol + DETP (rxn03781)
- 6 H+ + Nitrite + Quinol + 6 e- <=> 3 H2O + p-Aminophenol (rxn06920)
- O2 + 2 H+ + ABEE + NADH-P-OR-NOP <=> H2O + CO2 + p-Aminophenol + NAD-P-OR-NOP (rxn18920, EC 1.14.13.27)
- H2O + Acetaminophen <=> Acetate + H+ + p-Aminophenol (rxn45058)
- 3 NADPH + 3 H+ + PNP => 2 H2O + 3 NADP + p-Aminophenol (rxn60235)
Consumed in:
- H2O + p-Aminophenol <=> NH3 + H+ + Chinone (rxn04667, EC 1.4.-.-)
- H2O + H+ + p-Aminophenol => NH3 + Quinol (rxn42899, EC 3.5.4.-)